lipid IVA biosynthesis (P. gingivalis) (MetaCyc pathway; reactions matched in BKMS-react)

1. (3R)-3-hydroxy-15-methylhexanoyl-[acp] + UDP-3-O-[(3R)-3-hydroxy-13-methyltetradecanoyl]-alpha-D-glucosamine = UDP-2-N-[(3R)-3-hydroxy-15-methylhexadecanoyl]-3-O-[(3R)-3-hydroxy-13-methyltetradecanoyl]-alpha-D-glucosamine + soluble [acyl-carrier protein] + H+
   enzyme: UDP-3-O-(3-hydroxyacyl)glucosamine N-acyltransferase (EC 2.3.1.191) [Escherichia coli K-12 lpxD; Arabidopsis thaliana LPXD1]
   note: natural substrates, generic, protein
   ids: MetaCyc RXN-22241
2. (3R)-3-hydroxy-15-methylhexanoyl-[acp] + UDP-3-O-[(3R)-3-hydroxy-hexadecanoyl]-alpha-D-glucosamine = UDP-2-N-[(3R)-3-hydroxy-16-methylhexadecanoyl]-3-O-[(3R)-3-hydroxyhexadecanoyl]-alpha-D-glucosamine + soluble [acyl-carrier protein] + H+
   enzyme: UDP-3-O-(3-hydroxyacyl)glucosamine N-acyltransferase (EC 2.3.1.191) [Escherichia coli K-12 lpxD; Arabidopsis thaliana LPXD1]
   note: natural substrates, generic, protein
   ids: MetaCyc RXN-22245
3. UDP-N-acetyl-alpha-D-glucosamine + (3R)-3-hydroxy-13-methyltetradecanoyl-[acp] = UDP-3-O-[(3R)-3-hydroxy-13-methyltetradecanoyl]-N-acetyl-alpha-D-glucosamine + soluble [acyl-carrier protein]
   enzyme: acyl-[acyl-carrier-protein]-UDP-N-acetylglucosamine O-acyltransferase (EC 2.3.1.129) [Escherichia coli K-12 lpxA; Arabidopsis thaliana LPXA]
   note: natural substrates, generic, protein
   ids: MetaCyc RXN-22244
4. (3R)-3-hydroxyhexadecanoyl-[acp] + UDP-N-acetyl-alpha-D-glucosamine = UDP-3-O-[(3R)-3-hydroxyhexanoyl]-N-acetyl-alpha-D-glucosamine + soluble [acyl-carrier protein]
   enzyme: acyl-[acyl-carrier-protein]-UDP-N-acetylglucosamine O-acyltransferase (EC 2.3.1.129) [Escherichia coli K-12 lpxA; Arabidopsis thaliana LPXA]
   note: natural substrates, generic, protein
   ids: MetaCyc RXN-22246
5. lipid X (P. gingivalis) + UDP-2-N-[(3R)-3-hydroxy-15-methylhexadecanoyl]-3-O-[(3R)-3-hydroxy-13-methyltetradecanoyl]-alpha-D-glucosamine = lipid A disaccharide (P. gingivalis) + UDP + H+
   enzyme: lipid-A-disaccharide synthase (EC 2.4.1.182) [Escherichia coli K-12 lpxB; Arabidopsis thaliana LPXB]
   note: natural substrates
   ids: MetaCyc RXN-22237
6. UDP-2-N-[(3R)-3-hydroxy-16-methylhexadecanoyl]-3-O-[(3R)-3-hydroxyhexadecanoyl]-alpha-D-glucosamine + H2O = lipid X (P. gingivalis) + UMP + H+
   enzyme: UDP-2,3-diacylglucosamine diphosphatase (EC 3.6.1.54) [Escherichia coli K-12 lpxH]
   note: natural substrates
   ids: MetaCyc RXN-22239
7. UDP-3-O-[(3R)-3-hydroxy-13-methyltetradecanoyl]-N-acetyl-alpha-D-glucosamine + H2O = UDP-3-O-[(3R)-3-hydroxy-13-methyltetradecanoyl]-alpha-D-glucosamine + acetate
   enzyme: UDP-3-O-acyl-N-acetylglucosamine deacetylase (EC 3.5.1.108) [Escherichia coli K-12 lpxC; Arabidopsis thaliana LPXC1, LPXC2, LPXC3, LPXC4, LPXC5]
   note: natural substrates
   ids: MetaCyc RXN-22242
8. UDP-3-O-[(3R)-3-hydroxyhexanoyl]-N-acetyl-alpha-D-glucosamine + H2O = UDP-3-O-[(3R)-3-hydroxy-hexadecanoyl]-alpha-D-glucosamine + acetate
   enzyme: UDP-3-O-acyl-N-acetylglucosamine deacetylase (EC 3.5.1.108) [Escherichia coli K-12 lpxC; Arabidopsis thaliana LPXC1, LPXC2, LPXC3, LPXC4, LPXC5]
   note: natural substrates
   ids: MetaCyc RXN-22247
9. lipid A disaccharide (P. gingivalis) + ATP = lipid IVA (P. gingivalis) + ADP + H+
   enzyme: tetraacyldisaccharide 4'-kinase (EC 2.7.1.130) [Escherichia coli K-12 lpxK; Arabidopsis thaliana LPXK]
   note: natural substrates
   ids: MetaCyc RXN-22238
Gene names in square brackets are Swiss-Prot proteins with that EC number.